Disease: Genetic obesity
KEGG disease H02106
Category: Endocrine and metabolic disease

Obesity predisposes to many diseases. It has a very heterogeneous phenotypic expression and the molecular mechanisms involved in its development are diverse. Although environmental factors are important, genes also have a significant role in its pathogenesis. Several genes that are involved in monogenic, syndromic and polygenic obesity, have been identified.

Genes:
* NR0B2 (nuclear receptor subfamily 0 group B member 2)
* SDC3 (syndecan 3)
* GHRL (ghrelin and obestatin prepropeptide)
* PPARG (peroxisome proliferator activated receptor gamma)
* CARTPT (CART prepropeptide)
* PPARGC1B (PPARG coactivator 1 beta)
* ENPP1 (ectonucleotide pyrophosphatase/phosphodiesterase 1)
* ADRB2 (adrenoceptor beta 2)
* ADRB3 (adrenoceptor beta 3)
* AGRP (agouti related neuropeptide)
* UCP1 (polymorphism) (uncoupling protein 1)
* UCP3 (uncoupling protein 3)
* (OBAIRH) POMC (proopiomelanocortin)
* (BMIQ4) UCP2 (uncoupling protein 2)
* (BMIQ9) MC3R (melanocortin 3 receptor)
* (BMIQ10) FFAR4 (free fatty acid receptor 4)
* (BMIQ11) SLC6A14 (solute carrier family 6 member 14)
* (BMIQ12) PCSK1 (proprotein convertase subtilisin/kexin type 1)
* (BMIQ14) FTO (FTO alpha-ketoglutarate dependent dioxygenase)
* (BMIQ17) AQP7 (aquaporin 7)
* (BMIQ18) MRAP2 (melanocortin 2 receptor accessory protein 2)
* (BMIQ19) ADCY3 (adenylate cyclase 3)
* (BMIQ20) MC4R (melanocortin 4 receptor)

Pathways:
* Neuroactive ligand signaling (hsa04082)
* Neuroactive ligand-receptor interaction (hsa04080)
* Thermogenesis (hsa04714)
* Regulation of lipolysis in adipocytes (hsa04923)
* PPAR signaling pathway (hsa03320)
* Growth hormone synthesis, secretion and action (hsa04935)

Networks:
* GHRH-GH-IGF signaling (nt06324)
* Thermogenesis (nt06529)
* Neuroactive ligand signaling (nt06544)

Drugs:
* Setmelanotide acetate

Subgroups:
* Leptin deficiency
* Leptin receptor deficiency
* Prohormone convertase 1/3 deficiency
* Early-onset obesity, adrenal insufficiency, and red hair (OBAIRH)

Classification:
* Human diseases in ICD-11 classification > 05 Endocrine, nutritional or metabolic diseases > Nutritional disorders > Overweight, obesity or specific nutrient excesses > Overweight or obesity > 5B81  Obesity
* Pathway-based classification of diseases > Cellular process > nt06529  Thermogenesis
* Pathway-based classification of diseases > Cellular process > nt06544  Neuroactive ligand signaling
* Pathway-based classification of diseases > Endocrine system > nt06324  GHRH-GH-IGF signaling

Comment:
* BMIQ is an abbreviation for BMI (body mass index) quantitative trait locus.

Cross-references:
* ICD-11: 5B81.Y
* MeSH: D009765
* OMIM: 601665 609734 606641 607447 602025 607514 300306 612362 612460 614411 615457 617885 618406

References:
* Barness LA et al. Obesity: genetic, molecular, and environmental aspects. Am J Med Genet A 143A:3016-34 (2007) doi:10.1002/ajmg.a.32035
* Nishigori H et al. Mutations in the small heterodimer partner gene are associated with mild obesity in Japanese subjects. Proc Natl Acad Sci U S A 98:575-80 (2001) PMID:11136233 [NROB2, POMC, MC4R, PCSK1]
* Ha E et al. Positive association of obesity with single nucleotide polymorphisms of syndecan 3 in the Korean population. J Clin Endocrinol Metab 91:5095-9 (2006) PMID:17018662 [SDC3]
* Ukkola O et al. Mutations in the preproghrelin/ghrelin gene associated with obesity in humans. J Clin Endocrinol Metab 86:3996-9 (2001) PMID:11502844 [GHRL]
* Bell CG et al. The genetics of human obesity. Nat Rev Genet 6:221-34 (2005) PMID:15703762 [ADRB2, ADRB3, PPARG, UCP1, UCP2, UCP3]
* del Giudice EM et al. Mutational screening of the CART gene in obese children: identifying a mutation (Leu34Phe) associated with reduced resting energy expenditure and cosegregating with obesity phenotype in a large family. Diabetes 50:2157-60 (2001) PMID:11522684 [CARTPT]
* Kamei Y et al. PPARgamma coactivator 1beta/ERR ligand 1 is an ERR protein ligand, whose expression induces a high-energy expenditure and antagonizes obesity. Proc Natl Acad Sci U S A 100:12378-83 (2003) PMID:14530391 [PPARGC1B]
* Wybranska I et al. Genetic Aspects of Obesity. EJIFCC 17:142-158 (2006) PMID:29736163 [POMC, ENPP1, MC3R, MC4R]
* Krude H et al. Severe early-onset obesity, adrenal insufficiency and red hair pigmentation caused by POMC mutations in humans. Nat Genet 19:155-7 (1998) PMID:9620771 [OBAIRH]
* Ichimura A et al. Dysfunction of lipid sensor GPR120 leads to obesity in both mouse and human. Nature 483:350-4 (2012) PMID:22343897 [FFAR4]
* Durand E et al. Polymorphisms in the amino acid transporter solute carrier family 6 (neurotransmitter transporter) member 14 gene contribute to polygenic obesity in  French Caucasians. Diabetes 53:2483-6 (2004) PMID:15331564 [SLC6A14]
* Asai M et al. Loss of function of the melanocortin 2 receptor accessory protein 2 is associated with mammalian obesity. Science 341:275-8 (2013) PMID:23869016 [MRAP2]
* Ceperuelo-Mallafre V et al. Adipose tissue expression of the glycerol channel aquaporin-7 gene is altered in severe obesity but not in type 2 diabetes. J Clin Endocrinol Metab 92:3640-5 (2007) PMID:17566090 [AQP7]
* Grarup N et al. Loss-of-function variants in ADCY3 increase risk of obesity and type 2 diabetes. Nat Genet 50:172-174 (2018) PMID:29311636 [ADCY3]
